L-lysine biosynthesis via DAP pathway in Methylibium petroleiphilum (strain ATCC BAA-1232 / LMG 22953 / PM1)

Class: Amino-acid biosynthesis

Sub-pathway: (S)-tetrahydrodipicolinate from L-aspartate
Step 3 of 4: 4-hydroxy-tetrahydrodipicolinate synthase, gene dapA (Mpe_A2563), UniProt A2SIX7, EC 4.3.3.7
  L-aspartate 4-semialdehyde + pyruvate = (2S,4S)-4-hydroxy-2,3,4,5-tetrahydrodipicolinate + H2O + H(+) [RHEA:34171]
  Location: Cytoplasm
  Evidence for the pathway: by sequence model

Sub-pathway: LL-2,6-diaminopimelate from (S)-tetrahydrodipicolinate (succinylase route)
Step 3 of 3: Succinyl-diaminopimelate desuccinylase, gene dapE (Mpe_A1804), UniProt A2SGS4, EC 3.5.1.18
  N-succinyl-(2S,6S)-2,6-diaminopimelate + H2O = (2S,6S)-2,6-diaminopimelate + succinate [RHEA:22608]
  Cofactors: Zn(2+), Co(2+)
  Function: Catalyzes the hydrolysis of N-succinyl-L,L-diaminopimelic acid (SDAP), forming succinate and LL-2,6-diaminopimelate (DAP), an intermediate involved in the bacterial biosynthesis of lysine and meso-diaminopimelic acid, an essential component of bacterial cell walls.
  Evidence for the pathway: by sequence model

Sub-pathway: DL-2,6-diaminopimelate from LL-2,6-diaminopimelate
Step 1 of 1: Diaminopimelate epimerase, gene dapF (Mpe_A3245), UniProt A2SKV9, EC 5.1.1.7
  (2S,6S)-2,6-diaminopimelate = meso-2,6-diaminopimelate [RHEA:15393]
  Location: Cytoplasm
  Evidence for the pathway: by sequence model
